EC 4.2.1.M17 (BRENDA)
KEGG pathways: Biosynthesis of secondary metabolites; alpha-Linolenic acid metabolism
MetaCyc pathways: 9-lipoxygenase and 9-hydroperoxide lyase pathway; traumatin and (Z)-3-hexen-1-yl acetate biosynthesis